# The Bacterial Csx28 Pore-forming (Csx28) Family (TC 1.A.133)

Transporter Classification Database family. Class 1: Channels/Pores; subclass 1.A: α-Type Channels.

The Bacterial Csx28 Pore-forming (Csx28) Family Csx28, of type VI-B2CRISPER-Cas systems, is a transmembrane protein that assists to slow cellular metabolism upon viral infection, increasing antiviral defense. High-resolution cryo-electron microscopy revealed that Csx28 forms an octameric pore-like structure in the inner bacterial membrane in vivo (VanderWal et al. 2023). Csx28's antiviral activity in vivo requires sequence-specific cleavage of viral messenger RNAs by Cas13b, which subsequently results in membrane depolarization, slowed metabolism, and inhibition of sustained viral infection. This suggests a mechanism by which Csx28 acts as a downstream, Cas13b-dependent effector protein that uses membrane perturbation as an antiviral defense strategy (VanderWal et al. 2023).